MNXR95588: AGPAT1 18 0 18 0

Reaction: octadecanoyl-CoA + Alpha hs 18 0 = Pa hs 18 0 18 0 + CoA
Not balanced or not checked.
Compounds:
- octadecanoyl-CoA (MNXM1104352; chebi:57394), C39H66N7O17P3S, charge -4, SMILES CCCCCCCCCCCCCCCCCC(=O)SCCNC(=O)CCNC(=O)[C@H](O)C(C)(C)COP(=O)([O-])OP(=O)([O-])OC[C@H]1O[C@@H](N2C=NC3=C2N=CN=C3N)[C@H](O)[C@@H]1OP(=O)([O-])[O-]
- Alpha hs 18 0 (MNXM146523; biggM:alpha_hs_18_0)
- Pa hs 18 0 18 0 (MNXM147252; biggM:pa_hs_18_0_18_0)
- CoA (MNXM727276; chebi:57287), C21H32N7O16P3S, charge -4, SMILES CC(C)(COP(=O)([O-])OP(=O)([O-])OC[C@H]1O[C@@H](N2C=NC3=C2N=CN=C3N)[C@H](O)[C@@H]1OP(=O)([O-])[O-])[C@@H](O)C(=O)NCCC(=O)NCCS

The same reaction in each source database:
- BiGG AGPAT1_18_0_18_0 (AGPAT1 18 0 18 0): Coenzyme A + Pa hs 18 0 18 0[c] = Stearoyl-CoA (n-C18:0CoA) + Alpha hs 18 0[c]
